MNXR204273: reaction in the MetaNetX namespace

Reaction: PMF [side 1] + Atorvastatin-acyl-glucuronide / G2 [side 1] = PMF [side 2] + Atorvastatin-acyl-glucuronide / G2 [side 2]
Mass and charge balanced. Transport between compartments.
Compounds:
- PMF (MNXM01; mnx:PMF), H, charge 1, SMILES [H+]
- Atorvastatin-acyl-glucuronide / G2 (MNXM744658; biggM:atvacylgluc), C39H43FN2O11, charge 0, SMILES CC(C)C1=C(C(=O)NC2=CC=CC=C2)C(C2=CC=CC=C2)=C(C2=CC=C(F)C=C2)N1CCC(O)CC(O)CC(=O)OC1OC(C(=O)O)C(O)C(O)C1O

The same reaction in each source database:
- VMH ATVACYLGLUCt2: h [extracellular] + atorvastatin-acyl-glucuronide / G2 [extracellular] => h [cytosol] + atorvastatin-acyl-glucuronide / G2 [cytosol]
- VMH ATVACYLGLUCt2pp: h [periplasm] + atorvastatin-acyl-glucuronide / G2 [periplasm] => h [cytosol] + atorvastatin-acyl-glucuronide / G2 [cytosol]
